RHEA:83151: UDP-N-acetyl-alpha-D-muramoyl-L-alanyl-gamma-D-glutamyl-L-lysyl-D-alanyl-D-alanine + H2O = UDP-N-acetyl-alpha-D-muramoyl-L-alanyl-gamma-D-glutamyl-L-lysyl-D-alanine + D-alanine

Left side:
- UDP-N-acetyl-alpha-D-muramoyl-L-alanyl-gamma-D-glutamyl-L-lysyl-D-alanyl-D-alanine [UDP-N-acetyl-α-D-muramoyl-L-alanyl-γ-D-glutamyl-L-lysyl-D-alanyl-D-alaninate(3−)]: CHEBI:70758; formula C40H62N9O26P2, charge -3; SMILES CC(=O)N[C@H]1[C@@H](OP(=O)([O-])OP(=O)([O-])OC[C@H]2O[C@@H](n3ccc(=O)[nH]c3=O)[C@H](O)[C@@H]2O)O[C@H](CO)[C@@H](O)[C@@H]1O[C@H](C)C(=O)N[C@@H](C)C(=O)N[C@H](CCC(=O)N[C@@H](CCCC[NH3+])C(=O)N[C@H](C)C(=O)N[C@H](C)C(=O)[O-])C(=O)[O-]
- H2O [water]: CHEBI:15377; formula H2O, charge 0; SMILES O
Right side:
- UDP-N-acetyl-alpha-D-muramoyl-L-alanyl-gamma-D-glutamyl-L-lysyl-D-alanine [UDP-N-acetyl-α-D-muramoyl-L-alanyl-γ-D-glutamyl-L-lysyl-D-alanine(3−)]: CHEBI:232760; formula C37H57N8O25P2, charge -3; SMILES CC(=O)N[C@H]1[C@@H](OP(=O)([O-])OP(=O)([O-])OC[C@H]2O[C@@H](n3ccc(=O)[nH]c3=O)[C@H](O)[C@@H]2O)O[C@H](CO)[C@@H](O)[C@@H]1O[C@H](C)C(=O)N[C@@H](C)C(=O)N[C@H](CCC(=O)N[C@@H](CCCC[NH3+])C(=O)N[C@H](C)C(=O)[O-])C(=O)[O-]
- D-alanine [D-alanine zwitterion]: CHEBI:57416; formula C3H7NO2, charge 0; SMILES C[C@@H]([NH3+])C(=O)[O-]
Reaction SMILES (left to right): CC(=O)N[C@H]1[C@@H](OP(=O)([O-])OP(=O)([O-])OC[C@H]2O[C@@H](N3C=CC(=O)NC3=O)[C@H](O)[C@@H]2O)O[C@H](CO)[C@@H](O)[C@@H]1O[C@H](C)C(=O)N[C@@H](C)C(=O)N[C@H](CCC(=O)N[C@@H](CCCC[NH3+])C(=O)N[C@H](C)C(=O)N[C@H](C)C(=O)[O-])C(=O)[O-].[H]O[H]>>CC(=O)N[C@H]1[C@@H](OP(=O)([O-])OP(=O)([O-])OC[C@H]2O[C@@H](N3C=CC(=O)NC3=O)[C@H](O)[C@@H]2O)O[C@H](CO)[C@@H](O)[C@@H]1O[C@H](C)C(=O)N[C@@H](C)C(=O)N[C@H](CCC(=O)N[C@@H](CCCC[NH3+])C(=O)N[C@H](C)C(=O)[O-])C(=O)[O-].C[C@@H]([NH3+])C(=O)[O-]
Status: approved, chemically balanced.
Cross-references: MetaCyc 3.4.17.14-RXN

Enzymes curated in Swiss-Prot (1 proteins, 1 organisms):
- Enterococcus gallinarum: vanXYC, Bifunctional D-Ala-D-Ala dipeptidase and D-Ala-D-Ala carboxypeptidase VanXYC (Q9JN36; experimental; PMID:10564477, PMID:10817725, PMID:24711382)

Literature: PMID:10564477, PMID:12047383
